basophil
Mus musculus, MetaMarkers

Tissue: bone marrow

Top markers by recurrence across datasets (200):
Ms4a2 Cpa3 Mcpt8 Prss34 Gata2 Cyp11a1 Fcer1a Stx3 Alox5 Fcgr3 Csrp3 Cd200r3 Rnase12 Lmo4 Cd63 Hdc Ifitm1 Ccl9 Il1rl1 Ccl6 Cd200r4 Rnf128 Srgn Lgals1 Fcer1g
Itm2b Plac8 Myl12b Ctsg Cd53 Csf2rb Ikzf2 Ly6e Tmsb4x Apoe Cebpa Lcp1 Tyrobp Calr Mns1 Gng12 Prr13 Itm2c Runx1 Csf2rb2 Nkg7 Tagln2 Crip1 Tent5a Nucb1
Fam107b Alox5ap Emilin2 Slc7a8 Fxyd5 Cd9 Vim Ap3s1 Esyt1 Cpne2 Lat2 Fut8 Igf1r Atp6v0a1 S100a10 Anxa2 Rab37 Slc22a3 Lgals9 Csgalnact2 Cmtm7 Hsp90b1 Ptprs Myl6 Ets1
Man2b1 Edem3 Rab44 Rabac1 Os9 Gm2a Ptprcap Taldo1 Spn Cst7 Tax1bp1 Tmem50a Lpcat2 P2rx4 Gnai3 Iqgap1 Rac2 Dock8 Txnip Msn Flot1 Napsa Csf1 Rgs18 Arpc2
Ctsd Dapp1 Gzmb Pecam1 Cxcr4 Papss2 Tln1 Ccr1 Tspo Ptms Entrep3 Anxa6 Rin3 Fut7 Scin Ints6l Ndst2 Vat1 Galnt6 Ppp3ca Itgb2 Ostf1 BC037034 Fyb1 Tuba8
Tmt1a Il2rg Trf Mapkapk3 Calm2 Arap3 Crlf2 Rpl10 Angpt1 E2f8 Surf4 Lat Cnn2 Hgf Serf2 Cops9 Klhl6 Parvg Gpsm3 Coro1a Bri3bp Sdf4 Npc2 Rfc2 Selplg
Tmsb10 Chd3 Klf6 Tbc1d4 Prkacb Slc45a3 Arpc5 Ikzf1 Rpn1 Slc3a2 Cd84 Ier3 P4hb Hk2 Igfbp4 Hcst Tec Hp1bp3 Scp2 Mpo Nfkbia Manf Cebpb Fcgr2b Gnas
Cyp4f18 Cotl1 Zyx Padi2 Prkca Selenof Sh3bgrl3 Nedd4 Metap2 Ppib Pde6d Cdc42se1 Cd55 Furin H2-Oa Atp6v1f Gfpt1 Fes Gsn Glud1 Sema4a Slc41a3 Cst3 Emid1 Cdc50a
